A KEGG ortholog group

[Functional classification]
* KEGG Orthology (KO) > Brite Hierarchies > Protein families: signaling and cellular processes > Domain-containing proteins not elsewhere classified
* Domain-containing proteins not elsewhere classified > LIM domain-containing proteins > Nuclear LMO family proteins

The ortholog described above: rhombotin-1/3
KEGG ortholog K24098
Symbol: LMO1_3

[Genes in model organisms]
* Homo sapiens (human): LMO1, LMO3
* Mus musculus (house mouse): Lmo3, Lmo1
* Drosophila melanogaster (fruit fly): Bx
* Rattus norvegicus (rat): Lmo1, Lmo3
* Danio rerio (zebrafish): lmo1, lmo3

[References]
* McGuire EA et al. The t(11;14)(p15;q11) in a T-cell acute lymphoblastic leukemia cell line activates multiple transcripts, including Ttg-1, a gene encoding a potential zinc finger protein. Mol Cell Biol 9:2124-32 (1989) PMID:2501659
* Foroni L et al. The rhombotin gene family encode related LIM-domain proteins whose differing expression suggests multiple roles in mouse development. J Mol Biol 226:747-61 (1992) PMID:1507224
